Oxygen (part 1 of 8)
KEGG compound C00007
Also called: O2

Properties:
  Formula: O2
  Exact mass: 31.9898
  Mol weight: 32.00

Reactions:
  2 Hydrogen peroxide <=> Oxygen + 2 H2O (R00009, EC 1.11.1.21, 1.11.1.6)
  Ethylnitronate + Oxygen + Reduced FMN <=> Acetaldehyde + Nitrite + FMN + H2O (R00025, EC 1.13.12.16)
  Oxygen + 2 L-Tyrosine <=> 2 3,4-Dihydroxy-L-phenylalanine (R00031, EC 1.10.3.1, 1.14.18.1)
  beta-Carotene + Oxygen <=> 2 Retinal (R00032, EC 1.13.11.63)
  Thiamine + Oxygen <=> Hydrogen peroxide + Thiamine aldehyde (R00033, EC 1.1.3.23)
  2 Long-chain alcohol + Oxygen <=> 2 Long-chain aldehyde + 2 H2O (R00041, EC 1.1.3.20)
  2 3-(4-Hydroxyphenyl)pyruvate + Oxygen <=> 2 4-Hydroxyphenylacetate + 2 CO2 (R00042, EC 1.2.3.13)
  1,2-Bis(4-hydroxy-3-methoxyphenyl)ethylene + Oxygen <=> 2 4-Hydroxy-3-methoxy-benzaldehyde (R00043, EC 1.13.11.43)
  2 Columbamine + Oxygen <=> 2 Berberine + 2 H2O (R00044, EC 1.21.3.2)
  Oxygen + 2 3,4-Dihydroxy-L-phenylalanine <=> 2 Dopaquinone + 2 H2O (R00045, EC 1.10.3.1, 1.14.18.1)
  Oxygen + 6-Hydroxynicotinate + Reduced acceptor <=> 2,5-Dihydroxypyridine + CO2 + Acceptor + H2O (R00047, EC 1.14.99.-)
  2 Inosine + Oxygen <=> 2 5'-Oxoinosine + 2 H2O (R00055, EC 1.1.3.28)
  Oxygen + 2 R'C(R)SH <=> R'C(R)S-S(R)CR' + Hydrogen peroxide (R00057, EC 1.8.3.2)
  Oxygen + 2 Catechol <=> 2 o-Benzoquinone + 2 H2O (R00058, EC 1.10.3.1, 1.14.18.1)
  Oxygen + 2 Sulochrin <=> 2 (+)-Bisdechlorogeodin + 2 H2O (R00060, EC 1.21.3.4)
  Oxygen + 2 Sulochrin <=> 2 (-)-Bisdechlorogeodin + 2 H2O (R00061, EC 1.21.3.5)
  Oxygen + 2 Ascorbate <=> 2 Dehydroascorbate + 2 H2O (R00068, EC 1.10.3.3)
  Hydantoin-5-propionate + Hydrogen peroxide <=> 4-Imidazolone-5-propanoate + Oxygen + H2O (R00069, EC 1.17.3.2, 1.14.13.-)
  2 D-Urobilinogen + Oxygen <=> 2 D-Urobilin + 2 H2O (R00070)
  Thiamine aldehyde + Oxygen + H2O <=> Hydrogen peroxide + Thiamine acetic acid (R00072, EC 1.1.3.23)
  4 2-Aminophenol + 3 Oxygen <=> 2 2-Aminophenoxazin-3-one + 6 H2O (R00074, EC 1.10.3.4)
  Oxygen + 4 Fe2+ + 4 H+ <=> 4 Fe3+ + 2 H2O (R00078, EC 1.16.3.1)
  4 Catechol + 3 Oxygen <=> 6 H2O + 2 Dibenzo[1,4]dioxin-2,3-dione (R00080, EC 1.1.3.14, 1.10.3.1)
  Oxygen + 4 Ferrocytochrome c + 8 H+ <=> 4 Ferricytochrome c + 2 H2O + 4 H+ (R00081, EC 7.1.1.9, 1.7.2.1)
  Oxygen + 4 Ferrocytochrome c2 <=> 4 Ferricytochrome c2 + 2 H2O (R00082, EC 7.1.1.9, 1.7.2.1)
  Oxygen + 4 Benzenediol <=> 4 Semiquinone + 2 H2O (R00083, EC 1.10.3.2)
  NADPH + 2 N(omega)-Hydroxyarginine + 2 Oxygen + H+ <=> NADP+ + 2 Nitric oxide + 2 L-Citrulline + 2 H2O (R00111, EC 1.14.13.39)
  Oxygen + 2 Glutathione <=> Glutathione disulfide + Hydrogen peroxide (R00120, EC 1.8.3.3)
  Ammonia + Oxygen + Ubiquinol <=> Hydroxylamine + H2O + Ubiquinone (R00148, EC 1.14.99.39)
  Pyruvate + Orthophosphate + Oxygen <=> Acetyl phosphate + Hydrogen peroxide + CO2 (R00207, EC 1.2.3.3)
  Pyruvate + CoA + Oxygen <=> Hydrogen peroxide + Acetyl-CoA + CO2 (R00211, EC 1.2.3.6)
  L-Glutamate + Oxygen + H2O <=> 2-Oxoglutarate + Ammonia + Hydrogen peroxide (R00250, EC 1.4.3.11)
  Oxalate + Oxygen <=> Hydrogen peroxide + 2 CO2 (R00273, EC 1.2.3.4)
  2 Superoxide + 2 H+ <=> Hydrogen peroxide + Oxygen (R00275, EC 1.15.1.1)
  Pyridoxamine phosphate + H2O + Oxygen <=> Pyridoxal phosphate + Ammonia + Hydrogen peroxide (R00277, EC 1.4.3.5)
  Pyridoxine phosphate + Oxygen <=> Hydrogen peroxide + Pyridoxal phosphate (R00278, EC 1.4.3.5)
  D-Glutamate + H2O + Oxygen <=> 2-Oxoglutarate + Ammonia + Hydrogen peroxide (R00279, EC 1.4.3.15, 1.4.3.7)
  D-Glucose + Oxygen <=> 2-Dehydro-D-glucose + Hydrogen peroxide (R00302, EC 1.1.3.10)
  Heme + 3 [Reduced NADPH---hemoprotein reductase] + 3 Oxygen <=> Biliverdin + CO + Fe2+ + 3 [Oxidized NADPH---hemoprotein reductase] + 3 H2O (R00311, EC 1.14.14.18)
  (S)-Lactate + Oxygen <=> Acetate + CO2 + H2O (R00319, EC 1.13.12.4)
  L-Aspartate + H2O + Oxygen <=> Oxaloacetate + Ammonia + Hydrogen peroxide (R00357, EC 1.4.3.16, 1.4.3.2)
  D-Aspartate + H2O + Oxygen <=> Oxaloacetate + Ammonia + Hydrogen peroxide (R00359, EC 1.4.3.1, 1.4.3.15)
  (S)-Malate + Oxygen <=> Oxaloacetate + Hydrogen peroxide (R00360, EC 1.1.5.4)
  Glycine + H2O + Oxygen <=> Glyoxylate + Ammonia + Hydrogen peroxide (R00366, EC 1.4.3.19, 1.4.3.3)
  Acyl-CoA + Oxygen <=> trans-2,3-Dehydroacyl-CoA + Hydrogen peroxide (R00388, EC 1.3.3.6)
  L-Lysine + Oxygen + H2O <=> 6-Amino-2-oxohexanoate + Ammonia + Hydrogen peroxide (R00447, EC 1.4.3.14)
  L-Lysine + Oxygen + NADPH + H+ <=> N6-Hydroxy-L-lysine + NADP+ + H2O (R00448, EC 1.14.13.59)
  L-Lysine + Oxygen <=> 5-Aminopentanamide + CO2 + H2O (R00449, EC 1.13.12.2)
  Glyoxylate + Oxygen + H2O <=> Oxalate + Hydrogen peroxide (R00466, EC 1.2.3.5)
  Glycolate + Oxygen <=> Glyoxylate + Hydrogen peroxide (R00475, EC 1.1.3.15)
  L-Aspartate + Oxygen <=> Iminoaspartate + Hydrogen peroxide (R00481, EC 1.4.3.16)
  Sulfite + Oxygen + H2O <=> Sulfate + Hydrogen peroxide (R00533, EC 1.8.3.1)
  2 L-Arginine + 4 Oxygen + 3 NADPH + 3 H+ <=> 2 Nitric oxide + 2 L-Citrulline + 3 NADP+ + 4 H2O (R00557, EC 1.14.13.39)
  L-Arginine + Oxygen + NADPH + H+ <=> N(omega)-Hydroxyarginine + NADP+ + H2O (R00558, EC 1.14.13.39)
  L-Arginine + Oxygen <=> 4-Guanidinobutanamide + CO2 + H2O (R00559, EC 1.13.12.1)
  Methanol + Oxygen <=> Formaldehyde + Hydrogen peroxide (R00608, EC 1.1.3.13)
  Sarcosine + H2O + Oxygen <=> Glycine + Formaldehyde + Hydrogen peroxide (R00610, EC 1.5.3.1)
  N6-Methyl-L-lysine + H2O + Oxygen <=> L-Lysine + Formaldehyde + Hydrogen peroxide (R00612, EC 1.5.3.4)
  Aldehyde + Oxygen + H2O <=> Carboxylate + Hydrogen peroxide (R00635, EC 1.2.3.1)
  Primary alcohol + Oxygen <=> Aldehyde + Hydrogen peroxide (R00637, EC 1.1.3.13)
  L-Galactono-1,4-lactone + Oxygen <=> Ascorbate + Hydrogen peroxide (R00643, EC 1.3.3.12)
  Ascorbate + Oxygen + H2O <=> Threonate + Oxalate (R00646)
  L-Methionine + H2O + Oxygen <=> 4-Methylthio-2-oxobutanoic acid + Ammonia + Hydrogen peroxide (R00648, EC 1.4.3.2)
  L-Tryptophan + H2O + Oxygen <=> Indolepyruvate + Ammonia + Hydrogen peroxide (R00677, EC 1.4.3.2)
  L-Tryptophan + Oxygen <=> L-Formylkynurenine (R00678, EC 1.13.11.11, 1.13.11.52)
  L-Tryptophan + Oxygen <=> (Indol-3-yl)acetamide + CO2 + H2O (R00679, EC 1.13.12.3)
  L-Tryptophan + Oxygen <=> (Indol-3-yl)glycolaldehyde + Ammonia + CO2 (R00681, EC 1.13.99.3)
  L-Phenylalanine + H2O + Oxygen <=> Phenylpyruvate + Ammonia + Hydrogen peroxide (R00689, EC 1.4.3.2)
  L-Phenylalanine + Oxygen <=> 2-Phenylacetamide + CO2 + H2O (R00690, EC 1.13.12.9)
  L-Phenylalanine + Oxygen <=> 2-Phenylacetamide + CO2 (R00698, EC 1.11.1.21)
  L-Tyrosine + H2O + Oxygen <=> 3-(4-Hydroxyphenyl)pyruvate + Ammonia + Hydrogen peroxide (R00729, EC 1.4.3.2)
  L-Tyrosine + Oxygen + [Reduced NADPH---hemoprotein reductase] <=> N-Hydroxy-L-tyrosine + [Oxidized NADPH---hemoprotein reductase] + H2O (R00730, EC 1.14.14.36)
  L-Tyrosine + Oxygen <=> 3,4-Dihydroxy-L-phenylalanine + H2O (R00731, EC 1.14.18.1)
  Nitrite + H2O <=> Hydroxylamine + Oxygen (R00793)
  Nitrite + Acetaldehyde + Hydrogen peroxide <=> Nitroethane + Oxygen + H2O (R00799, EC 1.7.3.1)
  2 Nitrite + Oxygen <=> 2 Nitrate (R00800)
  Phenol + Oxygen + NADPH + H+ <=> Catechol + NADP+ + H2O (R00815, EC 1.14.13.7)
  Catechol + Oxygen <=> 2-Hydroxymuconate semialdehyde (R00816, EC 1.13.11.2)
  Catechol + Oxygen <=> cis,cis-Muconate (R00817, EC 1.13.11.1)
  Salicylate + Oxygen + NADH + H+ <=> Catechol + CO2 + NAD+ + H2O (R00818, EC 1.14.13.1)
  Anthranilate + Oxygen + NADH + H+ <=> Catechol + Ammonia + CO2 + NAD+ (R00823, EC 1.14.12.1)
  Anthranilate + Oxygen + NADPH + H+ <=> Catechol + Ammonia + CO2 + NADP+ (R00825, EC 1.14.12.1)
  2-Nitrophenol + Oxygen + 2 NADPH + 2 H+ <=> Catechol + Nitrite + 2 NADP+ + H2O (R00828, EC 1.14.13.31)
  sn-Glycerol 3-phosphate + Oxygen <=> Glycerone phosphate + Hydrogen peroxide (R00846, EC 1.1.3.21)
  L-Cysteine + Oxygen <=> 3-Sulfino-L-alanine (R00893, EC 1.13.11.20)
  5,6-Dihydrouracil + Oxygen <=> Uracil + Hydrogen peroxide (R00975, EC 1.3.3.7)
  Anthranilate + Oxygen + NADPH + H+ <=> 2,3-Dihydroxybenzoate + Ammonia + NADP+ (R00980, EC 1.14.13.35)
  2,3-Dihydroxyindole + Oxygen <=> Anthranilate + CO2 (R00983, EC 1.13.11.23)
  2-Oxobutanoate + Orthophosphate + Oxygen <=> Propanoyl phosphate + CO2 + Hydrogen peroxide (R00993, EC 1.2.3.-)
  Choline + Oxygen <=> Betaine aldehyde + Hydrogen peroxide (R01022, EC 1.1.3.17)
  2-Chlorobenzoate + Oxygen + NADH <=> Cl- + Catechol + NAD+ + CO2 (R01033, EC 1.14.12.13)
  D-Galactose + Oxygen + H2O <=> D-Galactonate + Hydrogen peroxide (R01098, EC 1.1.3.9)
  D-Galactose + Oxygen <=> D-galacto-Hexodialdose + Hydrogen peroxide (R01099, EC 1.1.3.9)
  CMP-N-acetylneuraminate + 2 Ferrocytochrome b5 + Oxygen + 2 H+ <=> CMP-N-glycoloylneuraminate + 2 Ferricytochrome b5 + H2O (R01115, EC 1.14.18.2)
  Methane + Oxygen + NADH + H+ <=> Methanol + NAD+ + H2O (R01142, EC 1.14.13.25)
  Methane + Oxygen + NADPH + H+ <=> Methanol + NADP+ + H2O (R01143, EC 1.14.13.25)
  Putrescine + Oxygen + H2O <=> 4-Aminobutyraldehyde + Ammonia + Hydrogen peroxide (R01151, EC 1.4.3.10, 1.4.3.22)
  myo-Inositol + Oxygen <=> D-Glucuronate + H2O (R01184, EC 1.13.99.1)
  N-Acetyl-D-glucosamine + Oxygen + H2O <=> N-Acetyl-D-glucosaminate + Hydrogen peroxide (R01203, EC 1.1.3.29)
  L-Proline + 2-Oxoglutarate + Oxygen <=> Hydroxyproline + Succinate + CO2 (R01252, EC 1.14.11.2, 1.14.11.57)
  L-Amino acid + H2O + Oxygen <=> 2-Oxo acid + Ammonia + Hydrogen peroxide (R01259, EC 1.4.3.2)
  L-Amino acid + Oxygen + NADPH <=> N-Hydroxy-amino acid + NADP+ + H2O (R01260, EC 1.14.13.-)
  N-Methyl-L-amino acid + H2O + Oxygen <=> L-Amino acid + Formaldehyde + Hydrogen peroxide (R01264, EC 1.5.3.2)
  Benzoate + [Reduced NADPH---hemoprotein reductase] + Oxygen <=> 4-Hydroxybenzoate + [Oxidized NADPH---hemoprotein reductase] + H2O (R01295, EC 1.14.14.92)
  4-Hydroxybenzoate + Oxygen + NADH + H+ <=> 3,4-Dihydroxybenzoate + NAD+ + H2O (R01296, EC 1.14.13.33)
  4-Hydroxybenzoate + Oxygen + NADH + H+ <=> Hydroquinone + CO2 + NAD+ + H2O (R01297, EC 1.14.13.64)
  4-Hydroxybenzoate + Oxygen + NADPH + H+ <=> 3,4-Dihydroxybenzoate + NADP+ + H2O (R01298, EC 1.14.13.2, 1.14.13.33)
  4-Hydroxybenzoate + Oxygen + NADPH + H+ <=> Hydroquinone + CO2 + NADP+ + H2O (R01299, EC 1.14.13.64)
  4-Hydroxybenzoate + Acceptor + H2O <=> 4-Hydroxybenzaldehyde + Reduced acceptor + Oxygen (R01303, EC 1.14.99.-)
  4-Hydroxyphenacyl alcohol + Oxygen <=> 4-Hydroxybenzoate + Formate (R01305, EC 1.13.11.41)
  4-Methoxybenzoate + Reduced acceptor + Oxygen <=> 4-Hydroxybenzoate + Formaldehyde + Acceptor + H2O (R01306, EC 1.14.99.15)
  D-Amino acid + H2O + Oxygen <=> 2-Oxo acid + Ammonia + Hydrogen peroxide (R01340, EC 1.4.3.3)
  (S)-2-Hydroxyacid + Oxygen <=> 2-Oxo acid + Hydrogen peroxide (R01341, EC 1.1.3.15)
  Fatty acid + Oxygen + 2 Reduced rubredoxin + 2 H+ <=> omega-Hydroxy fatty acid + 2 Oxidized rubredoxin + H2O (R01347, EC 1.14.15.3)
  Fatty acid + Oxygen + [Reduced NADPH---hemoprotein reductase] <=> omega-Hydroxy fatty acid + [Oxidized NADPH---hemoprotein reductase] + H2O (R01348, EC 1.14.14.177, 1.14.14.80)
  Phenylpyruvate + Oxygen <=> 2-Hydroxyphenylacetate + CO2 (R01372, EC 1.13.11.27)
  Thymine + 2-Oxoglutarate + Oxygen <=> 5-Hydroxymethyluracil + Succinate + CO2 (R01412, EC 1.14.11.6)
  Cellobiose + Oxygen <=> Cellobiono-1,5-lactone + Hydrogen peroxide (R01442, EC 1.1.99.18)
  Cholesterol + Oxygen + NADPH + H+ <=> Cholesterol-5alpha,6alpha-epoxide + NADP+ + H2O (R01452, EC 1.14.13.-)
  Cholesterol + Oxygen + NADPH + H+ <=> Cholesterol-5beta,6beta-epoxide + NADP+ + H2O (R01453, EC 1.14.13.-)
  Cholesterol + Oxygen + 2 H+ + 2 Reduced adrenal ferredoxin <=> 20alpha-Hydroxycholesterol + H2O + 2 Oxidized adrenal ferredoxin (R01454, EC 1.14.15.6)
  Cholesterol + Oxygen <=> Cholest-4-en-3-one + Hydrogen peroxide (R01459, EC 1.1.3.6)
  Cholesterol + Oxygen + [Reduced NADPH---hemoprotein reductase] <=> 7alpha-Hydroxycholesterol + [Oxidized NADPH---hemoprotein reductase] + H2O (R01463, EC 1.14.14.23)
  Ethanolamine + H2O + Oxygen <=> Glycolaldehyde + Ammonia + Hydrogen peroxide (R01469, EC 1.4.3.8)
  Aromatic aldehyde + Oxygen + H2O <=> Aromatic acid + Hydrogen peroxide (R01489, EC 1.2.3.9)
  Aromatic primary alcohol + Oxygen <=> Aromatic aldehyde + Hydrogen peroxide (R01491, EC 1.1.3.7)
  2,3-Dihydroxybenzoate + Oxygen <=> 2-Carboxy-cis,cis-muconate (R01506, EC 1.13.11.28)
  2,3-Dihydroxybenzoate + Oxygen <=> 3-Carboxy-2-hydroxymuconate semialdehyde (R01507, EC 1.13.11.14)
  3-Hydroxybenzoate + Reduced acceptor + Oxygen <=> 2,3-Dihydroxybenzoate + Acceptor + H2O (R01508, EC 1.14.99.23)
  beta-D-Glucose + Oxygen <=> D-Glucono-1,5-lactone + Hydrogen peroxide (R01522, EC 1.1.3.4, 1.1.3.5)
  N,N-Dimethylglycine + Tetrahydrofolate + Oxygen <=> Sarcosine + 5,10-Methylenetetrahydrofolate + Hydrogen peroxide (R01564, EC 1.5.3.10)
  Arachidonate + 2 Oxygen <=> Prostaglandin G2 (R01590, EC 1.14.99.1)
  Arachidonate + Oxygen <=> 15(S)-HPETE (R01593, EC 1.13.11.33)
  Arachidonate + Oxygen <=> 8(R)-HPETE (R01594, EC 1.13.11.40)
  Arachidonate + Oxygen <=> 5(S)-HPETE (R01595, EC 1.13.11.34)
  Arachidonate + Oxygen <=> 12(S)-HPETE (R01596, EC 1.13.11.31)
  Arachidonate + Reduced acceptor + 2 Oxygen <=> Prostaglandin H2 + Acceptor + H2O (R01599, EC 1.14.99.1)
  3-Oxopropanoate + Nitrite + Hydrogen peroxide <=> 3-aci-Nitropropanoate + Oxygen + H2O (R01609, EC 1.7.3.5)
  3-Hydroxybenzoate + Oxygen + NADPH + H+ <=> 3,4-Dihydroxybenzoate + NADP+ + H2O (R01628, EC 1.14.13.23)
  3,4-Dihydroxybenzoate + Oxygen + NADH + H+ <=> Benzene-1,2,4-triol + CO2 + NAD+ + H2O (R01629, EC 1.14.13.64, 1.13.11.-)
  3,4-Dihydroxybenzoate + Oxygen + NADPH + H+ <=> Benzene-1,2,4-triol + CO2 + NADP+ + H2O (R01630, EC 1.14.13.64, 1.13.11.-)
  3,4-Dihydroxybenzoate + Oxygen <=> 3-Carboxy-cis,cis-muconate (R01631, EC 1.13.11.3)
  3,4-Dihydroxybenzoate + Oxygen <=> 4-Carboxy-2-hydroxymuconate semialdehyde (R01632, EC 1.13.11.8)
  4-Sulfobenzoate + Oxygen + NADH + H+ <=> 3,4-Dihydroxybenzoate + Sulfite + NAD+ (R01636, EC 1.14.12.8)
  L-Sorbose + Oxygen <=> 5-Dehydro-D-fructose + Hydrogen peroxide (R01695, EC 1.1.3.11)
  Pyridoxal + Oxygen + H2O <=> 4-Pyridoxate + Hydrogen peroxide (R01709, EC 1.2.3.1, 1.2.3.8)
  Pyridoxamine + H2O + Oxygen <=> Pyridoxal + Ammonia + Hydrogen peroxide (R01710, EC 1.4.3.5)
  Pyridoxine + Oxygen <=> Pyridoxal + Hydrogen peroxide (R01711, EC 1.1.3.12, 1.4.3.5)
  Hypoxanthine + Oxygen + H2O <=> Xanthine + Hydrogen peroxide (R01769, EC 1.17.3.2)
  Tetrahydrobiopterin + L-Phenylalanine + Oxygen <=> Dihydrobiopterin + L-Tyrosine + H2O (R01795, EC 1.14.16.1)
  N-Acetylneuraminate + 2 Ferrocytochrome b5 + Oxygen + 2 H+ <=> N-Glycoloyl-neuraminate + 2 Ferricytochrome b5 + H2O (R01803, EC 1.14.18.2)
  Tetrahydrobiopterin + L-Tryptophan + Oxygen <=> 5-Hydroxy-L-tryptophan + Dihydrobiopterin + H2O (R01814, EC 1.14.16.4)
  Tetrahydrobiopterin + L-Tyrosine + Oxygen <=> 3,4-Dihydroxy-L-phenylalanine + Dihydrobiopterin + H2O (R01815, EC 1.14.16.2)
  Androstenedione + Reduced acceptor + Oxygen <=> Testololactone + Acceptor + H2O (R01833, EC 1.14.99.12)
  Androstenedione + [Reduced NADPH---hemoprotein reductase] + Oxygen <=> 19-Hydroxyandrost-4-ene-3,17-dione + [Oxidized NADPH---hemoprotein reductase] + H2O (R01840, EC 1.14.14.14)
  Androstenedione + [Reduced NADPH---hemoprotein reductase] + Oxygen <=> 7alpha-Hydroxyandrost-4-ene-3,17-dione + [Oxidized NADPH---hemoprotein reductase] + H2O (R01842, EC 1.14.14.1)
  Methanethiol + Oxygen + H2O <=> Hydrogen sulfide + Formaldehyde + Hydrogen peroxide (R01851, EC 1.8.3.4)
  RCH2NH2 + H2O + Oxygen <=> Aldehyde + Ammonia + Hydrogen peroxide (R01853, EC 1.4.3.21)
  Deoxyuridine + 2-Oxoglutarate + Oxygen <=> Uridine + Succinate + CO2 (R01879, EC 1.14.11.3)
  Pyridoxine + Oxygen <=> Isopyridoxal + Hydrogen peroxide (R01910, EC 1.1.99.9)
  Spermidine + Oxygen + H2O <=> 1,3-Diaminopropane + 4-Aminobutyraldehyde + Hydrogen peroxide (R01914, EC 1.5.3.14, 1.5.99.6)
  L-Kynurenine + Oxygen + NADPH + H+ <=> 3-Hydroxy-L-kynurenine + NADP+ + H2O (R01960, EC 1.14.13.9)
  D-Glucosamine + Oxygen + H2O <=> 2-Amino-2-deoxy-D-gluconate + Hydrogen peroxide (R01962, EC 1.1.3.-)
  3,4-Dihydroxy-L-phenylalanine + Oxygen <=> 4-(L-Alanin-3-yl)-2-hydroxy-cis,cis-muconate 6-semialdehyde (R02075, EC 1.13.11.29)
  3,4-Dihydroxy-L-phenylalanine + Oxygen <=> 5-(L-Alanin-3-yl)-2-hydroxy-cis,cis-muconate 6-semialdehyde (R02076, EC 1.13.11.30)
  3,4-Dihydroxy-L-phenylalanine + L-Tyrosine + Oxygen <=> Dopaquinone + 3,4-Dihydroxy-L-phenylalanine + H2O (R02078, EC 1.10.3.1, 1.14.18.1)
  Urate + Oxygen + H2O <=> 5-Hydroxyisourate + Hydrogen peroxide (R02106, EC 1.7.3.3)
  Xanthine + H2O + Oxygen <=> Urate + Hydrogen peroxide (R02107, EC 1.17.3.2)
  Retinal + Oxygen + H2O <=> Retinoate + Hydrogen peroxide (R02125, EC 1.2.3.1)
  Steroid + [Reduced NADPH---hemoprotein reductase] + Oxygen <=> 21-Hydroxysteroid + [Oxidized NADPH---hemoprotein reductase] + H2O (R02130, EC 1.14.14.16)
  Steroid + [Reduced NADPH---hemoprotein reductase] + Oxygen <=> 17alpha-Hydroxysteroid + [Oxidized NADPH---hemoprotein reductase] + H2O (R02131, EC 1.14.14.19)
  Thiamine + 2 Oxygen + H2O <=> Thiamine acetic acid + 2 Hydrogen peroxide (R02132, EC 1.1.3.23)
  Histamine + Oxygen + H2O <=> Imidazole-4-acetaldehyde + Ammonia + Hydrogen peroxide (R02150, EC 1.4.3.22)
  Quercetin + Oxygen <=> 2-Protocatechoylphloroglucinolcarboxylate + CO (R02156, EC 1.13.11.24)
  Taxifolin + 2-Oxoglutarate + Oxygen <=> Quercetin + Succinate + CO2 + H2O (R02160, EC 1.14.20.6)
  Tryptamine + H2O + Oxygen <=> Indole-3-acetaldehyde + Ammonia + Hydrogen peroxide (R02173, EC 1.4.3.22, 1.4.3.4)
  (-)-Menthol + Oxygen + NADPH + H+ <=> p-Menthane-3,8-diol + NADP+ + H2O (R02178, EC 1.14.13.46)
  L-Isoleucine + H2O + Oxygen <=> (S)-3-Methyl-2-oxopentanoic acid + Ammonia + Hydrogen peroxide (R02197, EC 1.4.3.2)
  L-Pipecolate + Oxygen <=> (S)-2,3,4,5-Tetrahydropyridine-2-carboxylate + Hydrogen peroxide (R02204, EC 1.5.3.7)
  Progesterone + Oxygen + NADPH + H+ <=> Testosterone acetate + NADP+ + H2O (R02210, EC 1.14.13.54)
  Progesterone + [Reduced NADPH---hemoprotein reductase] + Oxygen <=> 17alpha-Hydroxyprogesterone + [Oxidized NADPH---hemoprotein reductase] + H2O (R02211, EC 1.14.14.19)
  Progesterone + Reduced acceptor + Oxygen <=> Testosterone acetate + Acceptor + H2O (R02212, EC 1.14.99.4)
  Progesterone + [Reduced NADPH---hemoprotein reductase] + Oxygen <=> 11-Deoxycorticosterone + [Oxidized NADPH---hemoprotein reductase] + H2O (R02213, EC 1.14.14.16)
  Progesterone + [Reduced NADPH---hemoprotein reductase] + Oxygen <=> 11alpha-Hydroxyprogesterone + [Oxidized NADPH---hemoprotein reductase] + H2O (R02214, EC 1.14.14.197)
  Progesterone + 2 Reduced ferredoxin + Oxygen + 2 H+ <=> 11beta-Hydroxyprogesterone + 2 Oxidized ferredoxin + H2O (R02218, EC 1.14.15.4)
  Stearoyl-CoA + 2 Ferrocytochrome b5 + Oxygen + 2 H+ <=> Oleoyl-CoA + 2 Ferricytochrome b5 + 2 H2O (R02222, EC 1.14.19.1)
  Cyclohexanone + Oxygen + NADPH + H+ <=> epsilon-Caprolactone + NADP+ + H2O (R02231, EC 1.14.13.22)
  Cyclohexylamine + Oxygen + H2O <=> Cyclohexanone + Hydrogen peroxide + Ammonia (R02233, EC 1.4.3.12)
  trans-Cinnamate + [Reduced NADPH---hemoprotein reductase] + Oxygen <=> 4-Coumarate + [Oxidized NADPH---hemoprotein reductase] + H2O (R02253, EC 1.14.14.91)
  trans-Cinnamate + Oxygen + NADPH + H+ <=> trans-2-Hydroxycinnamate + NADP+ + H2O (R02254, EC 1.14.13.14)
  Secondary alcohol + Oxygen <=> Ketone + Hydrogen peroxide (R02277, EC 1.1.3.18)
  Alkane + 2 Reduced rubredoxin + Oxygen + 2 H+ <=> 2 Oxidized rubredoxin + Primary alcohol + H2O (R02281, EC 1.14.15.3)
  Indole + Oxygen <=> 2-Formylaminobenzaldehyde (R02338, EC 1.13.11.17)
  Indole + Oxygen + NADPH + H+ <=> Indoxyl + H2O + NADP+ (R02339, EC 1.14.16.-)
  19-Oxoandrost-4-ene-3,17-dione + Oxygen + [Reduced NADPH---hemoprotein reductase] <=> Estrone + Formate + [Oxidized NADPH---hemoprotein reductase] + H2O (R02351, EC 1.14.14.14)
  Estrone + H+ + Oxygen + NADH <=> 2-Hydroxyestrone + NAD+ + H2O (R02354, EC 1.14.14.1)
  Estrone + H+ + Oxygen + NADPH <=> 2-Hydroxyestrone + NADP+ + H2O (R02355, EC 1.14.14.1)
  Estrone + H+ + Oxygen + NADPH <=> 16alpha-Hydroxyestrone + NADP+ + H2O (R02356, EC 1.14.14.1, 1.14.14.-)
  2 Hydroquinone + Oxygen <=> 2 p-Benzoquinone + 2 H2O (R02363, EC 1.14.18.1)
  Ecdysone + Oxygen <=> 3-Dehydroecdysone + Hydrogen peroxide (R02373, EC 1.1.3.16)
  Ecdysone + Reduced acceptor + Oxygen <=> 20-Hydroxyecdysone + Acceptor + H2O (R02374, EC 1.14.99.22)
  Tyramine + H2O + Oxygen <=> 4-Hydroxyphenylacetaldehyde + Ammonia + Hydrogen peroxide (R02382, EC 1.4.3.21, 1.4.3.4)
  Tyramine + Oxygen + NADH + H+ <=> Dopamine + NAD+ + H2O (R02383, EC 1.14.18.1, 1.14.13.-)
  2 Bilirubin + Oxygen <=> 2 Biliverdin + 2 H2O (R02394, EC 1.3.3.5)
  4-Trimethylammoniobutanoate + 2-Oxoglutarate + Oxygen <=> Carnitine + Succinate + CO2 (R02397, EC 1.14.11.1)
  Questin hydroquinone + NADP+ <=> Questin + NADPH + H+ (R02417, EC 1.1.1.443)
  Naringenin + [Reduced NADPH---hemoprotein reductase] + Oxygen <=> Eriodictyol + [Oxidized NADPH---hemoprotein reductase] + H2O (R02442, EC 1.14.14.81, 1.14.14.82)
  Naringenin + 2 [Reduced NADPH---hemoprotein reductase] + 2 Oxygen <=> Pentahydroxyflavanone + 2 [Oxidized NADPH---hemoprotein reductase] + 2 H2O (R02443, EC 1.14.14.81)
  Naringenin + 2-Oxoglutarate + Oxygen <=> Dihydrokaempferol + Succinate + CO2 (R02444, EC 1.14.11.9)
  Naringenin + 2-Oxoglutarate + Oxygen <=> Apigenin + Succinate + CO2 + H2O (R02445, EC 1.14.20.5)
  Benzoyl-CoA + Oxygen + NADPH + H+ <=> 3-Hydroxybenzoyl-CoA + NADP+ + H2O (R02449, EC 1.14.13.58)
  D-Ornithine + H2O + Oxygen <=> 5-Amino-2-oxopentanoic acid + Ammonia + Hydrogen peroxide (R02457, EC 1.4.3.3)
  Cysteamine + Oxygen <=> Hypotaurine (R02467, EC 1.13.11.19)
  (S)-Limonene + Oxygen + [Reduced NADPH---hemoprotein reductase] <=> (-)-trans-Carveol + [Oxidized NADPH---hemoprotein reductase] + H2O (R02468, EC 1.14.14.51)
  (S)-Limonene + [Reduced NADPH---hemoprotein reductase] + Oxygen <=> (-)-trans-Isopiperitenol + [Oxidized NADPH---hemoprotein reductase] + H2O (R02469, EC 1.14.14.99)
  (S)-Limonene + [Reduced NADPH---hemoprotein reductase] + Oxygen <=> (-)-Perillyl alcohol + [Oxidized NADPH---hemoprotein reductase] + H2O (R02470, EC 1.14.14.52)
  Deoxyuridine + 2-Oxoglutarate + Oxygen <=> Deoxyribonolactone + Uracil + Succinate + CO2 (R02486, EC 1.14.11.10)
  Testosterone + [Reduced NADPH---hemoprotein reductase] + Oxygen <=> 19-Hydroxytestosterone + [Oxidized NADPH---hemoprotein reductase] + H2O (R02501, EC 1.14.14.14)
  Testosterone + [Reduced NADPH---hemoprotein reductase] + Oxygen <=> 7alpha-Hydroxytestosterone + [Oxidized NADPH---hemoprotein reductase] + H2O (R02503, EC 1.14.14.1)
  4-Hydroxyphenylacetate + Oxygen + NADH + H+ <=> Homogentisate + NAD+ + H2O (R02514, EC 1.14.13.18)
  3-Hydroxyphenylacetate + Oxygen + NADH + H+ <=> Homogentisate + NAD+ + H2O (R02515, EC 1.14.13.63)
  4-Hydroxyphenylacetate + Oxygen + NADPH + H+ <=> Homogentisate + NADP+ + H2O (R02516, EC 1.14.13.18)
  3-Hydroxyphenylacetate + Oxygen + NADPH + H+ <=> Homogentisate + NADP+ + H2O (R02517, EC 1.14.13.63)
  Homogentisate + Oxygen + NADPH <=> Gentisate aldehyde + CO2 + NADP+ + H+ + H2O (R02518, EC 4.1.1.-)
  Homogentisate + Oxygen <=> 4-Maleylacetoacetate (R02519, EC 1.13.11.5)
  Homogentisate + Oxygen <=> Gentisate aldehyde + CO2 + H2O (R02520, EC 1.13.12.-)
  3-(4-Hydroxyphenyl)pyruvate + Oxygen <=> Homogentisate + CO2 (R02521, EC 1.13.11.27)
  Aminoacetone + H2O + Oxygen <=> Methylglyoxal + Ammonia + Hydrogen peroxide (R02529, EC 1.4.3.21, 1.4.3.4)
  L-Noradrenaline + H2O + Oxygen <=> 3,4-Dihydroxymandelaldehyde + Ammonia + Hydrogen peroxide (R02532, EC 1.4.3.4)
  Dopamine + 2 Ascorbate + Oxygen <=> L-Noradrenaline + 2 Monodehydroascorbate + H2O (R02535, EC 1.14.17.1)
  Benzyl alcohol + 2 Oxidized ferredoxin + H2O <=> Toluene + Oxygen + 2 Reduced ferredoxin + 2 H+ (R02550, EC 1.14.15.26, 1.14.13.-)
  Cyclopentanone + Oxygen + NADPH + H+ <=> 5-Valerolactone + NADP+ + H2O (R02554, EC 1.14.13.16)
  4-Aminobenzoate + Oxygen + NADH + H+ <=> 4-Hydroxyaniline + CO2 + NAD+ + H2O (R02561, EC 1.14.13.27)
  4-Aminobenzoate + Oxygen + NADPH + H+ <=> 4-Hydroxyaniline + CO2 + NADP+ + H2O (R02562, EC 1.14.13.27)
  3-Hydroxybenzoate + Oxygen + NADH + H+ <=> 2,5-Dihydroxybenzoate + NAD+ + H2O (R02589, EC 1.14.13.24)
  Phenethylamine + Oxygen + H2O <=> Phenylacetaldehyde + Ammonia + Hydrogen peroxide (R02613, EC 1.4.3.21, 1.4.3.4)
  2,5-Dihydroxybenzoate + Oxygen <=> Maleylpyruvate (R02656, EC 1.13.11.4)
  2,5-Dihydroxybenzoate + Hydrogen peroxide <=> Gentisate aldehyde + Oxygen + H2O (R02657, EC 1.2.3.1)
  3-Hydroxyanthranilate + Oxygen <=> 2-Amino-3-carboxymuconate semialdehyde (R02665, EC 1.13.11.6)
  3-Hydroxyanthranilate + Oxygen <=> 6-Imino-5-oxocyclohexa-1,3-dienecarboxylate + Hydrogen peroxide (R02666, EC 1.10.3.5)
  2 3-Hydroxyanthranilate + 4 Oxygen <=> Cinnavalininate + 2 Superoxide + 2 Hydrogen peroxide + 2 H+ (R02670, EC 1.11.1.21, 1.11.1.6)
  (S)-4-Hydroxymandelate + Oxygen <=> 4-Hydroxybenzaldehyde + Hydrogen peroxide + CO2 (R02673, EC 1.1.3.19)
  Indole-3-acetaldehyde + Oxygen + H2O <=> Indole-3-acetate + Hydrogen peroxide (R02681, EC 1.2.3.7)
  4-Hydroxyphenylacetate + Oxygen + NADH + H+ <=> 3,4-Dihydroxyphenylacetate + NAD+ + H2O (R02698, EC 1.14.14.9)
  5-Hydroxy-L-tryptophan + Oxygen <=> 5-Hydroxy-N-formylkynurenine (R02702, EC 1.13.11.52)
  4-Hydroxyphenylacetonitrile + Oxygen + [Reduced NADPH---hemoprotein reductase] <=> (S)-4-Hydroxymandelonitrile + [Oxidized NADPH---hemoprotein reductase] + H2O (R02708, EC 1.14.14.37)
  D-Arabinono-1,4-lactone + Oxygen <=> Dehydro-D-arabinono-1,4-lactone + Hydrogen peroxide (R02715, EC 1.1.3.37)
  Cholesterol + Oxygen + 2 Reduced adrenal ferredoxin + 2 H+ <=> 22(R)-Hydroxycholesterol + H2O + 2 Oxidized adrenal ferredoxin (R02723, EC 1.14.15.6)
  Cholesterol + 3 Oxygen + 6 H+ + 6 Reduced adrenal ferredoxin <=> 4-Methylpentanal + Pregnenolone + 4 H2O + 6 Oxidized adrenal ferredoxin (R02724, EC 1.14.15.6)
  2 Reduced adrenal ferredoxin + Androstenedione + Oxygen + 2 H+ <=> 11beta-Hydroxyandrost-4-ene-3,17-dione + 2 Oxidized adrenal ferredoxin + H2O (R02725, EC 1.14.15.4)
  2 Reduced adrenal ferredoxin + Steroid + Oxygen + 2 H+ <=> 11beta-Hydroxysteroid + 2 Oxidized adrenal ferredoxin + H2O (R02726, EC 1.14.15.4)
  Pterin + Oxygen <=> Isoxanthopterin (R02816, EC 1.17.3.1)
  Alkene + Oxygen + NADH + H+ <=> Epoxide + NAD+ + H2O (R02823, EC 1.14.13.25)
  Orcinol + Oxygen + NADH + H+ <=> 2,3,5-Trihydroxytoluene + NAD+ + H2O (R02830, EC 1.14.13.6)
  21-Deoxycortisol + [Reduced NADPH---hemoprotein reductase] + Oxygen <=> Cortisol + [Oxidized NADPH---hemoprotein reductase] + H2O (R02838, EC 1.14.14.16)
  11-Deoxycortisol + 2 Reduced ferredoxin + Oxygen + 2 H+ <=> Cortisol + 2 Oxidized ferredoxin + H2O (R02843, EC 1.14.15.4)
  Squalene + Oxygen + [Reduced NADPH---hemoprotein reductase] <=> (S)-2,3-Epoxysqualene + [Oxidized NADPH---hemoprotein reductase] + H2O (R02874, EC 1.14.14.17)
  Vanillyl alcohol + Oxygen <=> 4-Hydroxy-3-methoxy-benzaldehyde + Hydrogen peroxide (R02877, EC 1.1.3.38)
  Octane + 2 Reduced rubredoxin + Oxygen + 2 H+ <=> 1-Octanol + 2 Oxidized rubredoxin + H2O (R02879, EC 1.14.15.3)
  (S)-Canadine + 2 Oxygen + H+ <=> Berberine + 2 Hydrogen peroxide (R02880, EC 1.3.3.8)
  D-Proline + Oxygen <=> 1-Pyrroline-2-carboxylate + Hydrogen peroxide (R02894, EC 1.4.3.3)
  Serotonin + H2O + Oxygen <=> 5-Hydroxyindoleacetaldehyde + Ammonia + Hydrogen peroxide (R02908, EC 1.4.3.4)
  Serotonin + Oxygen <=> Formyl-5-hydroxykynurenamine (R02909, EC 1.13.11.52)
  L-Adrenaline + H2O + Oxygen <=> 3,4-Dihydroxymandelaldehyde + Methylamine + Hydrogen peroxide (R02919, EC 1.4.3.4)
  D-Arginine + H2O + Oxygen <=> 5-Guanidino-2-oxopentanoate + Ammonia + Hydrogen peroxide (R02923, EC 1.4.3.3)
  4-Coumarate + Oxygen + Caffeate <=> Caffeate + H2O + Caffeoquinone (R02950, EC 1.14.18.1)
  Naphthalene + Oxygen + NADH + H+ <=> cis-1,2-Dihydronaphthalene-1,2-diol + NAD+ (R02968, EC 1.14.12.12)
  6-Oxocineole + Oxygen + NADPH + H+ <=> 1,6,6-Trimethyl-2,7-dioxabicyclo[3.2.2]nonan-3-one + NADP+ + H2O (R02995, EC 1.14.13.51)
  Formononetin + [Reduced NADPH---hemoprotein reductase] + Oxygen <=> Calycosin + [Oxidized NADPH---hemoprotein reductase] + H2O (R03006, EC 1.14.14.88)
  Gibberellin A1 + 2-Oxoglutarate + Oxygen <=> Gibberellin A8 + Succinate + CO2 (R03008, EC 1.14.11.13)
  Gibberellin A20 + 2-Oxoglutarate + Oxygen <=> Gibberellin A1 + Succinate + CO2 (R03009, EC 1.14.11.15)
  4-Nitrophenol + Oxygen + NADH + H+ <=> 4-Nitrocatechol + NAD+ + H2O (R03023, EC 1.14.13.29)
  Estradiol-17beta + Reduced acceptor + Oxygen <=> 6beta-Hydroxy-17beta-estradiol + Acceptor + H2O (R03086, EC 1.14.99.11)
  19-Oxotestosterone + Oxygen + [Reduced NADPH---hemoprotein reductase] <=> Estradiol-17beta + Formate + [Oxidized NADPH---hemoprotein reductase] + H2O (R03087, EC 1.14.14.14)
  Estradiol-17beta + H+ + Oxygen + NADH <=> 2-Hydroxyestradiol + NAD+ + H2O (R03088, EC 1.14.14.1)
  Estradiol-17beta + H+ + Oxygen + NADPH <=> Estriol + NADP+ + H2O (R03089, EC 1.14.14.1)
  Estradiol-17beta + H+ + Oxygen + NADPH <=> 2-Hydroxyestradiol + NADP+ + H2O (R03090, EC 1.14.14.1)
  Indole-3-acetate + Oxygen <=> 3-Methyldioxyindole + CO2 (R03092)
  Indole-3-acetate + Oxygen <=> 2-Formaminobenzoylacetate (R03097, EC 1.13.11.-)
  Dihydrokaempferol + [Reduced NADPH---hemoprotein reductase] + Oxygen <=> Taxifolin + [Oxidized NADPH---hemoprotein reductase] + H2O (R03124, EC 1.14.14.81, 1.14.14.82)
  Dihydrokaempferol + 2 [Reduced NADPH---hemoprotein reductase] + 2 Oxygen <=> Dihydromyricetin + 2 [Oxidized NADPH---hemoprotein reductase] + 2 H2O (R03125, EC 1.14.14.81)
  Dihydrokaempferol + 2-Oxoglutarate + Oxygen <=> Kaempferol + Succinate + CO2 + H2O (R03126, EC 1.14.20.6)
  Polyvinyl alcohol + Oxygen <=> Oxidized polyvinyl alcohol + Hydrogen peroxide (R03135, EC 1.1.3.30)
  Renilla luciferin + Oxygen <=> Oxidized Renilla luciferin + CO2 (R03137, EC 1.13.12.5)
  1,3-Diaminopropane + Oxygen + H2O <=> 3-Aminopropanal + Ammonia + Hydrogen peroxide (R03139, EC 1.4.3.21, 1.4.3.22)
  D-Ribulose 1,5-bisphosphate + Oxygen <=> 3-Phospho-D-glycerate + 2-Phosphoglycolate (R03140, EC 4.1.1.39)
  L-Gulono-1,4-lactone + Oxygen <=> L-xylo-Hexulonolactone + Hydrogen peroxide (R03184, EC 1.1.3.8)
  (S)-6-Hydroxynicotine + H2O + Oxygen <=> 6-Hydroxypseudooxynicotine + Hydrogen peroxide (R03202, EC 1.5.3.5)
  2,5-Dihydroxypyridine + Oxygen + H2O <=> Maleamate + Formate (R03204)
  2-Hydroxypyridine + Reduced acceptor + Oxygen <=> 2,5-Dihydroxypyridine + Acceptor + H2O (R03206, EC 1.14.99.26)
  Procollagen L-proline + 2-Oxoglutarate + Oxygen <=> Procollagen trans-3-hydroxy-L-proline + Succinate + CO2 (R03218, EC 1.14.11.7)
  Procollagen L-proline + 2-Oxoglutarate + Oxygen <=> Procollagen trans-4-hydroxy-L-proline + Succinate + CO2 (R03219, EC 1.14.11.2)
  Coproporphyrinogen III + Oxygen <=> Protoporphyrinogen IX + 2 CO2 + 2 H2O (R03220, EC 1.3.3.3)
  Protoporphyrinogen IX + 3 Oxygen <=> Protoporphyrin + 3 Hydrogen peroxide (R03222, EC 1.3.3.4)
  1,2,3-Trihydroxybenzene + Oxygen <=> gamma-Oxalocrotonate (R03246, EC 1.13.11.35)
  7,8-Dihydroxykynurenate + Oxygen <=> 5-(3'-Carboxy-3'-oxopropenyl)-4,6-dihydroxypicolinate (R03253, EC 1.13.11.10)
  Corticosterone + 2 Reduced adrenal ferredoxin + Oxygen + 2 H+ <=> 18-Hydroxycorticosterone + 2 Oxidized adrenal ferredoxin + H2O (R03262, EC 1.14.15.4, 1.14.15.5)
  18-Hydroxycorticosterone + Reduced adrenal ferredoxin + Oxygen <=> Aldosterone + Oxidized adrenal ferredoxin + 2 H2O (R03263, EC 1.14.15.4, 1.14.15.5)
  2-Hydroxycyclohexan-1-one + Oxygen + NADPH + H+ <=> 6-Hydroxyhexan-6-olide + NADP+ + H2O (R03281, EC 1.14.13.66)
  3-Hydroxyphenylacetate + Oxygen + NADH + H+ <=> 3,4-Dihydroxyphenylacetate + NAD+ + H2O (R03299, EC 1.14.14.9)
  3,4-Dihydroxyphenylacetate + Oxygen <=> 2-Hydroxy-5-carboxymethylmuconate semialdehyde (R03303, EC 1.13.11.15)
  4-Chlorophenylacetate + Oxygen + NADH + H+ <=> 3,4-Dihydroxyphenylacetate + Hydrochloric acid + NAD+ (R03306, EC 1.14.12.9)
  17alpha-Hydroxyprogesterone + [Reduced NADPH---hemoprotein reductase] + Oxygen <=> 11-Deoxycortisol + [Oxidized NADPH---hemoprotein reductase] + H2O (R03326, EC 1.14.14.16)
  17alpha-Hydroxyprogesterone + 2 Reduced ferredoxin + Oxygen + 2 H+ <=> 21-Deoxycortisol + 2 Oxidized ferredoxin + H2O (R03329, EC 1.14.15.4)
  N,N-Dimethylaniline + Oxygen + NADPH + H+ <=> N,N-Dimethylaniline N-oxide + NADP+ + H2O (R03344, EC 1.14.13.8)
  Caffeate + Oxygen <=> 3-(2-Carboxyethenyl)-cis,cis-muconate (R03365, EC 1.13.11.22)
  3-(2-Hydroxyphenyl)propanoate + Oxygen + NADH + H+ <=> 3-(2,3-Dihydroxyphenyl)propanoate + NAD+ + H2O (R03369, EC 1.14.13.4)
  Octadecanoyl-[acyl-carrier protein] + 2 Reduced ferredoxin + Oxygen + 2 H+ <=> Oleoyl-[acyl-carrier protein] + 2 Oxidized ferredoxin + 2 H2O (R03370, EC 1.14.19.2)
  Protein lysine + 2-Oxoglutarate + Oxygen <=> Procollagen 5-hydroxy-L-lysine + Succinate + CO2 (R03376, EC 1.14.11.4)
